MNXR131147: reaction in the MetaNetX namespace

Reaction: S-adenosyl-L-homocysteine (MNXM1102167) + Methylated GST-GAR (MNXM168349) = (S)-S-adenosyl-L-methionine (MNXM1363766) + GST-GAR (MNXM167877)
Not balanced or not checked.
Compounds:
- S-adenosyl-L-homocysteine (MNXM1102167; chebi:57856), C14H20N6O5S, charge 0, SMILES NC1=NC=NC2=C1N=CN2[C@@H]1O[C@H](CSCC[C@H]([NH3+])C(=O)[O-])[C@@H](O)[C@H]1O
- Methylated GST-GAR (MNXM168349; sabiorkM:27465)
- (S)-S-adenosyl-L-methionine (MNXM1363766; chebi:142094), C15H23N6O5S, charge 1, SMILES C[S@@+](CC[C@H]([NH3+])C(=O)[O-])C[C@H]1O[C@@H](N2C=NC3=C2N=CN=C3N)[C@H](O)[C@@H]1O
- GST-GAR (MNXM167877; sabiorkM:27466)
EC numbers: 2.1.1

The same reaction in each source database:
- SABIO-RK 12194: S-Adenosyl-L-methionine + GST-GAR = S-Adenosyl-L-homocysteine + Methylated GST-GAR
